SEED subsystem: 16S rRNA modification within P site of ribosome

Kimura S, Suzuki T. 2010. Fine-tuning of the ribosomal decoding center by conserved methyl-modifications in the Escherichia coli 16S rRNA. Nucleic Acids Res. 2010 Mar;38(4):1341-52.
Abstract
In bacterial 16S rRNAs, methylated nucleosides are clustered within the decoding center, and these nucleoside modifications are thought to modulate translational fidelity. The N(4), 2(prime)-O-dimethylcytidine (m(4)Cm) at position 1402 of the Escherichia coli 16S rRNA directly interacts with the P-site codon of the mRNA. The biogenesis and function of this modification remain unclear. We have identified two previously uncharacterized genes in E. coli that are required for m(4)Cm formation. mraW (renamed rsmH) and yraL (renamed rsmI) encode methyltransferases responsible for the N(4) and 2'-O-methylations of C1402, respectively. Recombinant RsmH and RsmI proteins employed the 30S subunit (not the 16S rRNA) as a substrate to reconstitute m(4)Cm1402 in the presence of S-adenosylmethionine (Ado-Met) as the methyl donor, suggesting that m(4)Cm1402 is formed at a late step during 30S assembly in the cell. A luciferase reporter assay indicated that the lack of N(4) methylation of C1402 increased the efficiency of non-AUG initiation and decreased the rate of UGA read-through. These results suggest that m(4)Cm1402 plays a role in fine-tuning the shape and function of the P-site, thus increasing decoding fidelity. PMID: 19965768

References

Carrión M, Gómez MJ, Merchante-Schubert R, Dongarrá S, Ayala JA. 1999. mraW, an essential gene at the dcw cluster of Escherichia coli codes for a cytoplasmic protein with methyltransferase activity. Biochimie, 81(8-9):879-88. PMID: 10572301

Pucci MJ, Thanassi JA, Discotto LF, Kessler RE, Dougherty TJ. 1997. Identification and characterization of cell wall-cell division gene clusters in pathogenic gram-positive cocci. J Bacteriol, 179(17):5632-5. PMID: 9287029

Organization and transcription of the division cell wall (dcw) cluster in Neisseria gonorrhoeae.
Francis F, Ramirez-Arcos S, Salimnia H, Victor C, Dillon JR.
Gene. 2000 Jun 27;251(2):141-51. PMID: 10876091

The division and cell wall gene cluster of Enterococcus hirae S185.
Duez C, Thamm I, Sapunaric F, Coyette J, Ghuysen JM.
DNA Seq. 1998;9(3):149-61. PMID: 10520745

Notes for the Plant-Prokaryote project research project:

At5g10910 is a S-adenosyl-L-methionine-dependent methyltransferase, highly homologous to ubiquitous bacterial methyltransferase MraW. Only recently (March 2010) the function for this highly conserved bacterial family was determined: Mraw (now renamed to RsmH) was shown to methylate 16S rRNA at the N4 position of C1402 nucleotide within the P site of the ribosome (Kimura et al., 2010).

In the same study At1g45110, the member of another conserved protein family shared between bacteria and plants (formerly annotated in SEED as "Tetrapyrrole (Corrin-Porphyrin) methylase family protein UPF0011") was shown to methylate 2(prime)-O-ribose at the same position C1402 of 16S rRNA (Kimura et al., 2010). These two families nearly always co-occur.

Observations for At5g10910:

1.At5g10910 is highly homologous to ubiquitous bacterial methyltransferase MraW (e-58, but shares only modest similarity with eukaryotic counterparts (e-16). It's best prokaryotic homologs occur in Actinobacteria (class), Firmicutes, Chlamydiae/Verrucomicrobia group, etc. Methyltransferase MraW is present (in a single copy) in the vast majority of bacterial genomes sequenced today (in 640 out of 725 analyzed), not present in Archaea

2. The MraW gene family is involved in highly conserved clustering with cell division and cell wall biosynthesis genes. This has been noted over a several years ago in SEED and also independently by several groups in different bacterial taxa: in Firmicutes (Pucci et al., 1997; Duez et al., 1998), Enterobacteriaceae (Carrión et al., 1999), Neisseriaceae (Francis et al., 2000), but no specific function has been determined at the time

3. MraW Methyltransferase was determined to be essential (under conditions tested) in Mycobacterium tuberculosis and Mycoplasma genitalium, but non-essential in E. coli, B. subtilis and P. aeruginosa

4. In Arabidopsis At5g10910 is targeted to chloroplast and is co-expressed with other chloroplast-targeted proteins: plastid transcriptionally active PTAC12 (At2g34640) and Embryo defective 2083, an ATP-dependent peptidase, which has significant similarity with bacterial cell division protein FtsH. This functional association parallels what is implicated by gene clustering in bacteria

Hypothesis: At5g10910 is a SAM-dependent methyltransferase, involved in a highly conserved cellular process, common to eubacteria and chloroplast, such cellular (plastid) division or transcription
_________________________________________________________________
________________________________________________________

Observations for At1g45110:

1.At1g45110 is highly homologous (e-70) to ubiquitous hypothetical bacterial methyltransferase (formerly annotated in SEED as "Tetrapyrrole methylase family protein UPF0011"), but does not appear to have clear homologs in any eukaryotes other than plants. It's best prokaryotic homologs occur in cyanobacteria, Deltaproteobacteria, Bacteroidetes, etc. This methyltransferase is present (in a single copy) in the vast majority of bacterial genomes sequenced today (in ~600 out of 725 analyzed), not present in Archaea

2. This family is involved in highly conserved clustering in bacterial genomes with several genes controlling RNA modification and transcription (see SS:"Heat shock dnaK gene cluster" for details):
DNA replication intiation control protein YabA,
DNA polymerase III delta prime subunit,
COG4123: Predicted O-methyltransferase,
Ribosomal RNA small subunit methyltransferase E,
Ribonuclease PH
Chaperone proteins DnaJ and DnaK
Heat shock protein GrpE

3. In Arabidopsis At1g45110 is predicted to be targeted to chloroplast and/or mitochondria. It's co-expression pattern parallels functional association implicated by gene clustering in bacteria; as well as co-expression pattern of At5g10910 (see above):
- with plastid transcriptionally active PTAC11 (At2g02740, WRIRLY3)
- with DNAJ heat shock family protein (At3g17830)
- with RNA methyltransferase family protein (At3g21300)

Hypothesis: At1g45110 is a tetrapyrrole family methyltransferase, involved in a highly conserved cellular process, common to eubacteria and chloroplast (and mitochondria?), such as RNA modification (or transcription?)